MNXR135470: maltose-6'-phosphate glucosidase

Reaction: D-glucose (MNXM1364061) + D-glucose 6-phosphate (MNXM1364111) = H2O (WATER)
Not balanced or not checked.
Compounds:
- D-glucose (MNXM1364061; chebi:4167), C6H12O6, charge 0, SMILES OC[C@H]1OC(O)[C@H](O)[C@@H](O)[C@@H]1O
- D-glucose 6-phosphate (MNXM1364111; chebi:61548), C6H11O9P, charge -2, SMILES O=P([O-])([O-])OC[C@H]1OC(O)[C@H](O)[C@@H](O)[C@@H]1O
- H2O (WATER; mnx:WATER), H2O, charge 0, SMILES [H]O[H]
EC numbers: 3.2.1.122 (maltose-6'-phosphate glucosidase); 3.2.1.86 (6-phospho-beta-glucosidase); 3.2.1.93 (alpha,alpha-phosphotrehalase)

The same reaction in each source database:
- ModelSEED rxn07049: H2O = D-Glucose + D-glucose-6-phosphate
